# KLRC1 (killer cell lectin like receptor C1)

Organism: Homo sapiens
Source: PhosphoSitePlus regulatory sites

Modified sites with a known effect (2):
- Y8 phosphorylation: MDNQGVIySDLNLPP | function: molecular association, regulation; intracellular localization | protein binding: SHP-1 (induced) | PMID 12165520
- Y40 phosphorylation: ATEQEITyAELNLQK | function: activity, induced; molecular association, regulation; intracellular localization | protein binding: SHP-1 (induced) | PMID 12165520

Protein type: Membrane protein, integral; Receptor, misc.
UniProt: P26715
